Data on one enzyme class from the literature (BRENDA) (part 14 of 14)

pH Optimum:
- 7.4 assay at; Mus musculus, Homo sapiens [Chen 2019, Matsumoto 2021]

Enzyme: EC 1.14.13.8: flavin-containing monooxygenase.
Names used:
- FMO; further papers [Rodriguez-Fuentes 2008, Hai 2009, Novick 2009, Gao 2009, Aktas 2009, Capolongo 2010, Rioz-Martinez 2011, Huijbers 2014, Ameria 2015, Saraav 2017, Fu 2017, Hu 2018, Taniguchi-Takizawa 2021, Loncar 2019]
- FMO-E; Rhodococcus jostii [Huang 2017]
- FMO1; Homo sapiens, Mus musculus, Rattus norvegicus, Sus scrofa, Oryctolagus cuniculus [Furnes 2004, Shephard 2007, Phillips 2007a, Zhang 2007, Phillips 2008, Mitchell 2008, Francois 2009, Zhang 2009, Hai 2009, Novick 2009, Henderson 2008, Lee 2009, Novick 2010, Driscoll 2010, Cheropkina 2021, Veeravalli 2020]
- FMO1 (isoform); Homo sapiens, Mus musculus, Rattus norvegicus, Canis lupus familiaris, Macaca fascicularis [Lang 1998, Siddens 2014, Phillips 2007b, Tanino 2017, Taniguchi-Takizawa 2015, Phillips 2017]
- FMO1 (isozyme); Homo sapiens, Mus musculus, Rattus norvegicus [Henderson 2008, Fedejko-Kap 2011]
- FMO2; Homo sapiens, Mus musculus, Rattus norvegicus, Sus scrofa, Oryctolagus cuniculus [Phillips 2007a, Phillips 2008, Mitchell 2008, Krueger 2009, Henderson 2008, Novick 2010]
- FMO2 (isoform); Homo sapiens, Mus musculus [Siddens 2014, Phillips 2007b, Phillips 2017]
- FMO2 (isozyme); Homo sapiens, Mus musculus [Henderson 2008]
- FMO2.1; Homo sapiens [Francois 2009]
- FMO3; Homo sapiens, Mus musculus, Rattus norvegicus, Sus scrofa, Oryctolagus cuniculus, Canis lupus familiaris [Ryu 2004, Furnes 2004, Yeung 2007, Klick 2008, Shimizu 2007b, Zhang 2007, Allerston 2007, Phillips 2008, Mitchell 2008, Novick 2008, Francois 2009, Lickteig 2009, Zhang 2009, Cashman 2008, Hai 2009, Novick 2009, Henderson 2008, Lee 2009, Novick 2010, Reddy 2010, Celius 2010, Catucci 2017, Fennema 2016, Liao 2016, El-Serafi 2017]
- FMO3; further papers [Bortolussi 2021, Catucci 2018, Shimizu 2021, Taniguchi-Takizawa 2021, Catucci 2019]
- FMO3 (isoform); Homo sapiens, Callithrix jacchus, Mus musculus, Rattus norvegicus, Canis lupus familiaris, Macaca fascicularis [Siddens 2014, Phillips 2007b, Uehara 2015, Tanino 2017, Taniguchi-Takizawa 2015, Phillips 2017]
- FMO4; Homo sapiens, Mus musculus, Rattus norvegicus, Sus scrofa, Oryctolagus cuniculus [Phillips 2007a, Mitchell 2008, Zhang 2009, Novick 2009, Novick 2010]
- FMO4 (isoform); Homo sapiens, Mus musculus [Lang 1998, Phillips 2007b, Phillips 2017]
- FMO5; Mus musculus, Homo sapiens, Rattus norvegicus, Sus scrofa, Oryctolagus cuniculus [Zhang 2007, Mitchell 2008, Zhang 2009, Hai 2009, Novick 2010, Reddy 2010, Scott 2017, Chen 2019]
- FMO5 (isoform); Homo sapiens, Mus musculus [Lang 1998, Phillips 2007b, Phillips 2017]
- FMO5 (isozyme); Rattus norvegicus, Homo sapiens [Fedejko-Kap 2011]
- FMOGS-OX6; Arabidopsis thaliana [Kong 2016]
- FMOGS-OX7; Arabidopsis thaliana [Kong 2016]
- HadA; Ralstonia pickettii [Pimviriyakul 2017]
- hFMO1; Homo sapiens [Cheropkina 2021]
- hFMO3; Homo sapiens [Castrignano 2010, Catucci 2018, Catucci 2019, Kim 2020]
- hFMO5; Homo sapiens [Matsumoto 2021]
- Met S-oxidase; Rattus norvegicus [Novick 2008]
- mFMO; Methylophaga sp. [Rioz-Martinez 2011, Loncar 2019]
- monooxygenase FMO1; Arabidopsis thaliana [Bartsch 2006]
- MymA; Mycobacterium tuberculosis [Saraav 2017]
- PtFMO; Persicaria tinctoria [Inoue 2021]
- sfnG; Pseudomonas fluorescens [Wicht 2016]
- TetX; Bacteroides fragilis [Moore 2005]
- type II flavin-containing monooxygenase; Rhodococcus jostii [Huang 2017]

References:
[Ryu 2004] Ryu, S.D.; Yi, H.G.; Cha, Y.N.; Kang, J.H.; Kang, J.S.; Jeon, Y.C.; Park, H.K.; Yu, T.M.; Lee, J.N.; Park, C.S. Flavin-containing monooxygenase activity can be inhibited by nitric oxide-mediated S-nitrosylation (2004), Life Sci., 75, 2559-2572.
[Furnes 2004] Furnes, B.; Schlenk, D. Evaluation of xenobiotic N- and S-oxidation by variant flavin-containing monooxygenase 1 (FMO1) enzymes (2004), Toxicol. Sci., 78, 196-203.
[Moore 2005] Moore, I.F.; Hughes, D.W.; Wright, G.D. Tigecycline is modified by the flavin-dependent monooxygenase TetX (2005), Biochemistry, 44, 11829-11835.
[Bartsch 2006] Bartsch, M.; Gobbato, E.; Bednarek, P.; Debey, S.; Schultze, J.L.; Bautor, J.; Parker, J.E. Salicylic acid-independent enhanced disease susceptibility1 signaling in Arabidopsis immunity and cell death is regulated by the monooxygenase FMO1 and the Nudix hydrolase NUDT7 (2006), Plant Cell, 18, 1038-1051.
[Yeung 2007] Yeung, C.K.; Adman, E.T.; Rettie, A.E. Functional characterization of genetic variants of human FMO3 associated with trimethylaminuria (2007), Arch. Biochem. Biophys., 464, 251-259.
[Shephard 2007] Shephard, E.A.; Chandan, P.; Stevanovic-Walker, M.; Edwards, M.; Phillips, I.R. Alternative promoters and repetitive DNA elements define the species-dependent tissue-specific expression of the FMO1 genes of human and mouse (2007), Biochem. J., 406, 491-499.
[Klick 2008] Klick, D.E.; Shadley, J.D.; Hines, R.N. Differential regulation of human hepatic flavin containing monooxygenase 3 (FMO3) by CCAAT/enhancer-binding protein beta (C/EBPbeta) liver inhibitory and liver activating proteins (2008), Biochem. Pharmacol., 76, 268-278.
[Phillips 2007a] Phillips, I.R.; Francois, A.A.; Shephard, E.A. The flavin-containing monooxygenases (FMOs): genetic variation and its consequences for the metabolism of therapeutic drugs (2007), Curr. Pharmacogenomics, 5, 292-313.
[Shimizu 2007b] Shimizu, M.; Tomioka, S.; Murayama, N.; Yamazaki, H. Missense and nonsense mutations of the flavin-containing monooxygenase 3 gene in a Japanese cohort (2007), Drug Metab. Pharmacokinet., 22, 61-64.
[Zhang 2007] Zhang, J.; Cerny, M.A.; Lawson, M.; Mosadeghi, R.; Cashman, J.R. Functional activity of the mouse flavin-containing monooxygenase forms 1, 3, and 5 (2007), J. Biochem. Mol. Toxicol., 21, 206-215.
[Allerston 2007] Allerston, C.K.; Shimizu, M.; Fujieda, M.; Shephard, E.A.; Yamazaki, H.; Phillips, I.R. Molecular evolution and balancing selection in the flavin-containing monooxygenase 3 gene (FMO3) (2007), Pharmacogenet. Genomics, 17, 827-839.
[Phillips 2008] Phillips, I.R.; Shephard, E.A. Flavin-containing monooxygenases: mutations, disease and drug response (2008), Trends Pharmacol. Sci., 29, 294-301.
[Mitchell 2008] Mitchell, S. Flavin mono-oxygenase (FMO) - The other oxidase (2008), Curr. Drug Metab., 9, 280-284.
[Rodriguez-Fuentes 2008] Rodriguez-Fuentes, G.; Aparicio-Fabre, R.; Li, Q.; Schlenk, D. Osmotic regulation of a novel flavin-containing monooxygenase in primary cultured cells from rainbow trout (Oncorhynchus mykiss) (2008), Drug Metab. Dispos., 36, 1212-1217.
[Novick 2008] Novick, R.M.; Elfarra, A.A. Purification and characterization of flavin-containing monooxygenase isoform 3 from rat kidney microsomes (2008), Drug Metab. Dispos., 36, 2468-2474.
[Francois 2009] Francois, A.A.; Nishida, C.R.; de Montellano, P.R.; Phillips, I.R.; Shephard, E.A. Human flavin-containing monooxygenase 2.1 catalyzes oxygenation of the antitubercular drugs thiacetazone and ethionamide (2009), Drug Metab. Dispos., 37, 178-186.
[Krueger 2009] Krueger, S.K.; Henderson, M.C.; Siddens, L.K.; VanDyke, J.E.; Benninghoff, A.D.; Karplus, P.A.; Furnes, B.; Schlenk, D.; Williams, D.E. Characterization of sulfoxygenation and structural implications of human flavin-containing monooxygenase isoform 2 (FMO2.1) variants S195L and N413K (2009), Drug Metab. Dispos., 37, 1785-1791.
[Lickteig 2009] Lickteig, A.J.; Riley, R.; Melton, R.J.; Reitz, B.A.; Fischer, H.D.; Stevens, J.C. Expression and characterization of functional dog flavin-containing monooxygenase 3 (2009), Drug Metab. Dispos., 37, 1987-1990.
[Zhang 2009] Zhang, J.; Chaluvadi, M.R.; Reddy, R.; Motika, M.S.; Richardson, T.A.; Cashman, J.R.; Morgan, E.T. Hepatic flavin-containing monooxygenase gene regulation in different mouse inflammation models (2009), Drug Metab. Dispos., 37, 462-468.
[Cashman 2008] Cashman, J.R.; Zhang, J.; Nelson, M.R.; Braun, A. Analysis of flavin-containing monooxygenase 3 genotype data in populations administered the anti-schizophrenia agent olanzapine (2008), Drug Metab. Lett., 2, 100-114.
[Hai 2009] Hai, X.; Adams, E.; Hoogmartens, J.; Van Schepdael, A. Enantioselective in-line and off-line CE methods for the kinetic study on cimetidine and its chiral metabolites with reference to flavin-containing monooxygenase genetic isoforms (2009), Electrophoresis, 30, 1248-1257.
[Novick 2009] Novick, R.M.; Mitzey, A.M.; Brownfield, M.S.; Elfarra, A.A. Differential localization of flavin-containing monooxygenase (FMO) isoforms 1, 3, and 4 in rat liver and kidney and evidence for expression of FMO4 in mouse, rat, and human liver and kidney microsomes (2009), J. Pharmacol. Exp. Ther., 329, 1148-1155.
[Gao 2009] Gao, Q.; Gao, F.; Wang, R.; Zhang, J. Molecular cloning, expression, and polyclonal antibody production of a novel flavin-containing monooxygenase from Thellungiella halophila (2009), Plant Mol. Biol. Rep., 27, 94-101.
[Henderson 2008] Henderson, M.C.; Siddens, L.K.; Morre, J.T.; Krueger, S.K.; Williams, D.E. Metabolism of the anti-tuberculosis drug ethionamide by mouse and human FMO1, FMO2 and FMO3 and mouse and human lung microsomes (2008), Toxicol. Appl. Pharmacol., 233, 420-427.
[Aktas 2009] Aktas, D.; Can Demirdögen, B.; Adali, O. Metabolism of methimazole by bovine liver microsomal flavine monooxygenase: modulation by imipramine and chlorpromazine, comparison with sheep enzyme (2009), Turk. J. Biochem., 34, 44-50.
[Lee 2009] Lee, S.K.; Kang, M.J.; Jin, C.; In, M.K.; Kim, D.H.; Yoo, H.H. Flavin-containing monooxygenase 1-catalysed N,N-dimethylamphetamine N-oxidation (2009), Xenobiotica, 39, 680-686.
[Castrignano 2010] Castrignano, S.; Sadeghi, S.J.; Gilardi, G. Electro-catalysis by immobilised human flavin-containing monooxygenase isoform 3 (hFMO3) (2010), Anal. Bioanal. Chem., 398, 1403-1409.
[Novick 2010] Novick, R.; Vezina, C.; Elfarra, A. Isoform distinct time-, dose-, and castration-dependent alterations in flavin-containing monooxygenase expression in mouse liver after 2,3,7,8-tetrachlorodibenzo-p-dioxin treatment (2010), Biochem. Pharmacol., 79, 1345-1351.
[Driscoll 2010] Driscoll, J.P.; Aliagas, I.; Harris, J.J.; Halladay, J.S.; Khatib-Shahidi, S.; Deese, A.; Segraves, N.; Khojasteh-Bakht, S.C. Formation of a quinoneimine intermediate of 4-fluoro-N-methylaniline by FMO1: carbon oxidation plus defluorination (2010), Chem. Res. Toxicol., 23, 861-863.
[Reddy 2010] Reddy, R.R.; Ralph, E.C.; Motika, M.S.; Zhang, J.; Cashman, J.R. Characterization of human flavin-containing monooxygenase (FMO) 3 and FMO5 expressed as maltose-binding protein fusions (2010), Drug Metab. Dispos., 38, 2239-2245.
[Capolongo 2010] Capolongo, F.; Santi, A.; Anfossi, P.; Montesissa, C. Benzydamine as a useful substrate of hepatic flavin-containing monooxygenase activity in veterinary species (2010), J. Vet. Pharmacol. Ther., 33, 341-346.
[Rioz-Martinez 2011] Rioz-Martinez, A.; Kopacz, M.; de Gonzalo, G.; Torres Pazmino, D.E.; Gotor, V.; Fraaije, M.W. Exploring the biocatalytic scope of a bacterial flavin-containing monooxygenase (2011), Org. Biomol. Chem., 9, 1337-1341.
[Celius 2010] Celius, T.; Pansoy, A.; Matthews, J.; Okey, A.B.; Henderson, M.C.; Krueger, S.K.; Williams, D.E. Flavin-containing monooxygenase-3: induction by 3-methylcholanthrene and complex regulation by xenobiotic chemicals in hepatoma cells and mouse liver (2010), Toxicol. Appl. Pharmacol., 247, 60-69.
[Lang 1998] Lang, D.H.; Yeung, C.K.; Peter, R.M.; Ibarra, C.; Gasser, R.; Itagaki, K.; Philpot, R.M.; Rettie, A.E. Isoform specificity of trimethylamine N-oxygenation by human flavin-containing monooxygenase (FMO) and P450 enzymes: selective catalysis by FMO3 (1998), Biochem. Pharmacol., 56, 1005-1012.
[Fedejko-Kap 2011] Fedejko-Kap, B.; Niemira, M.; Radominska-Pandya, A.; Mazerska, Z. Flavin monooxygenases, FMO1 and FMO3, not cytochrome P450 isoenzymes, contribute to metabolism of anti-tumour triazoloacridinone, C-1305, in liver microsomes and HepG2 cells (2011), Xenobiotica, 41, 1044-1055.
[Huang 2017] Huang, L.; Romero, E.; Ressmann, A.; Rudroff, F.; Hollmann, F.; Fraaije, M.; Kara, S. Nicotinamide adenine dinucleotide-dependent redox-neutral convergent cascade for lactonizations with type II flavin-containing monooxygenase (2017), Adv. Synth. Catal., 359, 2142-2148 .
[Catucci 2017] Catucci, G.; Polignano, I.; Cusumano, D.; Medana, C.; Gilardi, G.; Sadeghi, S.J. Identification of human flavin-containing monooxygenase 3 substrates by a colorimetric screening assay (2017), Anal. Biochem., 522, 46-52 .
[Huijbers 2014] Huijbers, M.; Montersino, S.; Westphal, A.; Tischler, D.; Van Berkel, W. Flavin dependent monooxygenases (2014), Arch. Biochem. Biophys., 544, 2-17 .
[Wicht 2016] Wicht, D.K. The reduced flavin-dependent monooxygenase SfnG converts dimethylsulfone to methanesulfinate (2016), Arch. Biochem. Biophys., 604, 159-166 .
[Siddens 2014] Siddens, L.K.; Krueger, S.K.; Henderson, M.C.; Williams, D.E. Mammalian flavin-containing monooxygenase (FMO) as a source of hydrogen peroxide (2014), Biochem. Pharmacol., 89, 141-147 .
[Ameria 2015] Ameria, S.P.; Jung, H.S.; Kim, H.S.; Han, S.S.; Kim, H.S.; Lee, J.H. Characterization of a flavin-containing monooxygenase from Corynebacterium glutamicum and its application to production of indigo and indirubin (2015), Biotechnol. Lett., 37, 1637-1644 .
[Saraav 2017] Saraav, I.; Pandey, K.; Misra, R.; Singh, S.; Sharma, M.; Sharma, S. Characterization of MymA protein as a flavin-containing monooxygenase and as a target of isoniazid (2017), Chem. Biol. Drug Des., 89, 152-160 .
[Phillips 2007b] Phillips, I.R.; Francois, A.A.; Shephard, E.A. The flavin-containing monooxygenases (FMOs) genetic variation and its consequences for the metabolism of therapeutic drugs (2007), Curr. Pharmacogenomics, 5, 292-313 .
[Uehara 2015] Uehara, S.; Uno, Y.; Inoue, T.; Murayama, N.; Shimizu, M.; Sasaki, E.; Yamazaki, H. Activation and deactivation of 1-methyl-4-phenyl-1,2,3,6-tetrahydropyridine by cytochrome P450 enzymes and flavin-containing monooxygenases in common marmosets (Callithrix jacchus) (2015), Drug Metab. Dispos., 43, 735-742 .
[Fennema 2016] Fennema, D.; Phillips, I.R.; Shephard, E.A. Trimethylamine and trimethylamine N-oxide, a flavin-containing monooxygenase 3 (FMO3)-mediated host-microbiome metabolic axis implicated in health and disease (2016), Drug Metab. Dispos., 44, 1839-1850 .
[Tanino 2017] Tanino, T.; Bando, T.; Komada, A.; Nojiri, Y.; Okada, Y.; Ueda, Y.; Sakurai, E. Hepatic flavin-containing monooxygenase 3 enzyme suppressed by type 1 allergy-produced nitric oxide (2017), Drug Metab. Dispos., 45, 1189-1196 .
[Scott 2017] Scott, F.; Gonzalez Malagon, S.G.; OBrien, B.A.; Fennema, D.; Veeravalli, S.; Coveney, C.R.; Phillips, I.R.; Shephard, E.A. Identification of flavin-containing monooxygenase 5 (FMO5) as a regulator of glucose homeostasis and a potential sensor of gut bacteria (2017), Drug Metab. Dispos., 45, 982-989 .
[Taniguchi-Takizawa 2015] Taniguchi-Takizawa, T.; Shimizu, M.; Kume, T.; Yamazaki, H. Benzydamine N-oxygenation as an index for flavin-containing monooxygenase activity and benzydamine N-demethylation by cytochrome P450 enzymes in liver microsomes from rats, dogs, monkeys, and humans (2015), Drug Metab. Pharmacokinet., 30, 64-69 .
[Phillips 2017] Phillips, I.R.; Shephard, E.A. Drug metabolism by flavin-containing monooxygenases of human and mouse (2017), Expert. Opin. Drug Metab. Toxicol., 13, 167-181 .
[Kong 2016] Kong, W.; Li, J.; Yu, Q.; Cang, W.; Xu, R.; Wang, Y.; Ji, W. Two novel flavin-containing monooxygenases involved in biosynthesis of aliphatic glucosinolates (2016), Front. Plant Sci., 7, 1292 .
[Pimviriyakul 2017] Pimviriyakul, P.; Thotsaporn, K.; Sucharitakul, J.; Chaiyen, P. Kinetic mechanism of the dechlorinating flavin-dependent monooxygenase HadA (2017), J. Biol. Chem., 292, 4818-4832 .
[Liao 2016] Liao, B.M.; McManus, S.A.; Hughes, W.E.; Schmitz-Peiffer, C. Flavin-containing monooxygenase 3 reduces endoplasmic reticulum stress in lipid-treated hepatocytes (2016), Mol. Endocrinol., 30, 417-428 .
[Fu 2017] Fu, C.W.; Lin, T.H. Predicting the metabolic sites by flavin-containing monooxygenase on drug molecules using SVM classification on computed quantum mechanics and circular fingerprints molecular descriptors (2017), PLoS ONE, 12, e0169910 .
[El-Serafi 2017] El-Serafi, I.; Terelius, Y.; Abedi-Valugerdi, M.; Naughton, S.; Saghafian, M.; Moshfegh, A.; Mattsson, J.; Potacova, Z.; Hassan, M. Flavin-containing monooxygenase 3 (FMO3) role in busulphan metabolic pathway (2017), PLoS ONE, 12, e0187294 .
[Bortolussi 2021] Bortolussi, S.; Catucci, G.; Gilardi, G.; Sadeghi, S.J. N- and S-oxygenation activity of truncated human flavin-containing monooxygenase 3 and its common polymorphic variants (2021), Arch. Biochem. Biophys., 697, 108663 .
[Catucci 2018] Catucci, G.; Bortolussi, S.; Rampolla, G.; Cusumano, D.; Gilardi, G.; Sadeghi, S.J. Flavin-containing monooxygenase 3 polymorphic variants significantly affect clearance of tamoxifen and clomiphene (2018), Basic Clin. Pharmacol. Toxicol., 123, 687-691 .
[Inoue 2021] Inoue, S.; Morita, R.; Minami, Y. An indigo-producing plant, Polygonum tinctorium, possesses a flavin-containing monooxygenase capable of oxidizing indole (2021), Biochem. Biophys. Res. Commun., 534, 199-205 .
[Cheropkina 2021] Cheropkina, H.; Catucci, G.; Marucco, A.; Fenoglio, I.; Gilardi, G.; Sadeghi, S. Human flavin-containing monooxygenase 1 and its long-sought hydroperoxyflavin intermediate (2021), Biochem. Pharmacol., 193, 114763 .
[Chen 2019] Chen, M.; Guan, B.; Xu, H.; Yu, F.; Zhang, T.; Wu, B. The molecular mechanism regulating diurnal rhythm of flavin-containing monooxygenase 5 in mouse liver (2019), Drug Metab. Dispos., 47, 1333-1342 .
[Veeravalli 2020] Veeravalli, S.; Phillips, I.R.; Freire, R.T.; Varshavi, D.; Everett, J.R.; Shephard, E.A. Flavin-containing monooxygenase 1 catalyzes the production of taurine from hypotaurine (2020), Drug Metab. Dispos., 48, 378-385 .
[Hu 2018] Hu, S.X. Hepatic flavin-containing monooxygenase and aldehyde oxidase activities in male domestic pigs at different ages (2018), Drug Metab. Lett., 12, 125-131 .
[Shimizu 2021] Shimizu, M.; Uehara, S.; Suemizu, H.; Yamazaki, H. In vivo drug interactions of itopride and trimethylamine mediated by flavin-containing monooxygenase 3 in humanized-liver mice (2021), Drug Metab. Pharmacokinet., 37, 100369 .
[Taniguchi-Takizawa 2021] Taniguchi-Takizawa, T.; Kato, N.; Shimizu, M.; Kume, T.; Yamazaki, H. Different substrate elimination rates of model drugs pH-dependently mediated by flavin-containing monooxygenases and cytochromes P450 in human liver microsomes (2021), Drug Metab. Pharmacokinet., 40, 100412 .
[Catucci 2019] Catucci, G.; Gao, C.; Rampolla, G.; Gilardi, G.; Sadeghi, S.J. Uncoupled human flavin-containing monooxygenase 3 releases superoxide radical in addition to hydrogen peroxide (2019), Free Radic. Biol. Med., 145, 250-255 .
[Loncar 2019] Loncar, N.; van Beek, H.L.; Fraaije, M.W. Structure-based redesign of a self-sufficient flavin-containing monooxygenase towards indigo production (2019), Int. J. Mol. Sci., 20, 6148 .
[Kim 2020] Kim, J.; Lee, H.; Roh, Y.J.; Kim, H.U.; Shin, D.; Kim, S.; Son, J.; Lee, A.; Kim, M.; Park, J.; Hwang, S.Y.; Kim, K.; Lee, Y.K.; Jung, H.S.; Hwang, K.Y.; Lee, B.C. Structural and kinetic insights into flavin-containing monooxygenase and calponin-homology domains in human MICAL3 (2020), IUCrJ, 7, 90-99 .
[Matsumoto 2021] Matsumoto, K.; Hasegawa, T.; Ohara, K.; Kamei, T.; Koyanagi, J.; Akimoto, M. Role of human flavin-containing monooxygenase (FMO) 5 in the metabolism of nabumetone Baeyer-Villiger oxidation in the activation of the intermediate metabolite, 3-hydroxy nabumetone, to the active metabolite, 6-methoxy-2-naphthylacetic acid in vitro (2021), Xenobiotica, 51, 155-166 .